Med26 (MGI:MGI:1917875)
Organism: Mus musculus
Type: Gene Ontology causal activity model

Annotated activities:
- Med26 has protein binding; input Znrd2 [physical interaction: PMID 11591653]
Other statements:
- Med26 (part of mediator complex) [direct assay: PMID 20508642]